hsa-miR-3911
Homo sapiens, miRTarBase

Content: experimentally tested microRNA to target interactions; genes are those of the organism named

Weak evidence from HITS-CLIP, PMID 19536157 (4):
- WDFY1 (WD repeat and FYVE domain containing 1)
- MS4A1 (membrane spanning 4-domains A1)
- MAZ (MYC associated zinc finger protein)
- CREB5 (cAMP responsive element binding protein 5)

Weak evidence from HITS-CLIP, PMID 21572407 (1):
- SDK2 (sidekick cell adhesion molecule 2)

Weak evidence from HITS-CLIP, PMID 23313552 (10):
RCC2, KRR1, ZNF529, WAC, CAMKK2, ZNF33A, DHCR24, REPIN1, RHOG, MRPL37

Weak evidence from HITS-CLIP, PMID 23824327 (9):
POU2F1, HIF1AN, SLC22A6, ELFN1, IL1RAPL1, C15orf61, SNRPD1, ZNF28, ZNF548

Weak evidence from HITS-CLIP, PMID 24906430 (10):
CARNS1, UBLCP1, SSX2, SATB1, TRIOBP, SSX2B, SBK1, NCDN, TMEM130, CDK15

Weak evidence from HITS-CLIP, PMID 27418678 (7):
MAP2, CACNA1A, MAF, ST18, NOS1, TNIP3, RSPO1

Weak evidence from HITS-CLIP, PMID 28735896 (3):
ADCY5, LAD1, WNT10A

Weak evidence from PAR-CLIP, PMID 20371350 (7):
- DCAF8 (DDB1 and CUL4 associated factor 8)
- LPP (LIM domain containing preferred translocation partner in lipoma)
- PAIP2 (poly(A) binding protein interacting protein 2)
- RGS5 (regulator of G protein signaling 5)
- SERTAD2 (SERTA domain containing 2)
- URGCP-MRPS24 (URGCP-MRPS24 readthrough)
- ZNF83 (zinc finger protein 83)

Weak evidence from PAR-CLIP, PMID 21572407 (3):
- DMTF1 (cyclin D binding myb like transcription factor 1)
- PVR (PVR cell adhesion molecule)
- IGLON5 (IgLON family member 5)

Weak evidence from PAR-CLIP, PMID 22012620 (2):
SIGLEC12 EDA2R

Weak evidence from PAR-CLIP, PMID 23446348 (5):
ZNF772, ARPP19, CHAF1B, GPT2, HDGF

Weak evidence from PAR-CLIP, PMID 23592263 (19):
- SLC7A5 (solute carrier family 7 member 5)
- VPS28 (VPS28 subunit of ESCRT-I)
- PDP2 (pyruvate dehydrogenase phosphatase catalytic subunit 2)
- DPYSL5 (dihydropyrimidinase like 5)
- MAT2A (methionine adenosyltransferase 2A)
- LCLAT1 (lysocardiolipin acyltransferase 1)
- ZBTB35 (zinc finger and BTB domain containing 35)
- PRICKLE1 (prickle planar cell polarity protein 1)
- KLHL25 (kelch like family member 25)
- IFITM1 (interferon induced transmembrane protein 1)
- TPM4 (tropomyosin 4)
- COLGALT1 (collagen beta(1-O)galactosyltransferase 1)
- PLXND1 (plexin D1)
- CDK6 (cyclin dependent kinase 6)
- EFNB1 (ephrin B1)
- MKNK2 (MAPK interacting serine/threonine kinase 2)
- SYT2 (synaptotagmin 2)
- SLC9A1 (solute carrier family 9 member A1)
- MEIS3P1 (Meis homeobox 3 pseudogene 1)

Weak evidence from PAR-CLIP, PMID 26701625 (11):
- NACC1 (nucleus accumbens associated 1)
- NKD1 (NKD inhibitor of Wnt signaling pathway 1)
- COL1A1 (collagen type I alpha 1 chain)
- SOCS7 (suppressor of cytokine signaling 7)
- ANKRD52 (ankyrin repeat domain 52)
- AP2M1 (adaptor related protein complex 2 subunit mu 1)
- NCAPH (non-SMC condensin I complex subunit H)
- DCAKD (dephospho-CoA kinase domain containing)
- PGAP4 (post-GPI attachment to proteins GalNAc transferase 4)
- RBM38 (RNA binding motif protein 38)
- MSI2 (musashi RNA binding protein 2)

Weak evidence from PAR-CLIP, PMID 27292025 (4):
C5orf46, COTL1, TMEM184B, ZBTB34
